DEFB109B (Homo sapiens): relations recorded in Comparative Toxicogenomics Database
Pathway Commons computed the links between genes from records about chemicals. Many just mean that two genes share a chemical or a treatment in the cited papers.

DEFB109B is affected by CGP 52608 [PMID 28238834]; butanal [PMID 26079696]; cadmium atom [PMID 35301059]; valproic acid [PMID 29154799].
DEFB109B is in a complex with RORA.